Pathway: agmatine biosynthesis
Organism: Pyrobaculum calidifontis (strain DSM 21063 / JCM 11548 / VA1)

Class: Amine and polyamine biosynthesis

Sub-pathway: agmatine from L-arginine
Step 1 of 1: Arginine decarboxylase proenzyme, gene Pcal_0636, UniProt A3MTU5, EC 4.1.1.19
  L-arginine + H(+) = agmatine + CO2 [RHEA:17641]
  Cofactors: pyruvate
  Function: Specifically catalyzes the decarboxylation of L-arginine to agmatine. Has no S-adenosylmethionine decarboxylase (AdoMetDC) activity.
  Evidence for the pathway: by sequence model
